Automatic matches of the figure's words to Homo sapiens gene names (unchecked): IFNAR1, IFNAR2, IFNGR2, IFNGR1, LIF, LIFR, SOCS1, STAT1, STAT3, SOCS3
Automatic matches of the figure's words to Mus musculus gene names (unchecked): Ifna, Ifnar1, Ifnar2, Ifngr2, Ifngr1, Lif, Socs1, Stat1, Stat3, Socs3

Caption: Cytokine signaling through the JAK/STAT pathway. Cytokines, including IFNs -α, -β and -γ, IL-6 and LIF, signal through receptor complexes (see inset) that activate the JAK/STAT pathway. Activation of STAT transcription factors, particularly STAT1 and STAT3, induces SOCS1 and SOCS3 gene expression. Both SOCS1 and SOCS3 inhibit JAK activity through their KIR. However, SOCS1 binds primarily to phosphorylated, receptor-associated JAK proteins through its SH2 domain, whereas the SH2 domain of SOCS3 binds to phosphorylated tyrosine residues in the cytoplasmic domain of receptors. In some cases, however, SOCS1 can bind to phosphorylated receptors and SOCS3 can interact directly with JAKs. All of these interactions terminate STAT activation and suppress downstream gene expression.
Paper: SOCS1 and SOCS3 in the control of CNS immunity. Brandi J. Baker, et al. Trends Immunol. ;30(8):392-400. PMC2836122, F2
Pathway figure: Cytokine signaling through the JAK/STAT pathway
